Relations of Homo sapiens SECISBP2L in Comparative Toxicogenomics Database, through Pathway Commons
Gene-to-gene relations here were derived automatically, often by joining two papers through a shared chemical. They need not mean that one gene acts on the other.

SECISBP2L has its expression controlled by INS [PMID 28628672].
SECISBP2L has its state changed by AQP7 [PMID 11972053, 32406909]; AQP9 [PMID 11972053, 19341753, 32406909]; AS3MT [PMID 28537708, 32406909]; CTSL [PMID 23968587, 32406909]; GSTO1 [PMID 16930657, 32406909]; PNP [PMID 12928150, 19248796, 32406909]; SLCO1B1 [PMID 16479312, 32406909].
SECISBP2L is affected by 3-isobutyl-1-methyl-7H-xanthine [PMID 28628672]; 5-aza-2'-deoxycytidine [PMID 23300844]; L-BMAA [PMID 27796937]; Lactic Acid [PMID 30851411]; Selenium [PMID 19244175]; Vitamin E [PMID 19244175]; all-trans-retinoic acid [PMID 33167477]; arsenite(3-) [PMID 32406909]; bis(2-chloroethyl) sulfide [PMID 25102026]; bisphenol A [PMID 28628672, 31601247]; bisphenol F [PMID 28628672]; caffeine [PMID 35688186]; cisplatin [PMID 23300844]; cobalt dichloride [PMID 19376846]; copper(II) sulfate [PMID 19549813]; coumarin [PMID 35688186]; dexamethasone [PMID 28628672]; doxorubicin [PMID 29803840]; formaldehyde [PMID 23649840]; fulvestrant [PMID 31601247]; indometacin [PMID 28628672]; methyl methanesulfonate [PMID 23649840]; perfluorooctane-1-sulfonic acid [PMID 27153767]; ribonucleotide; sodium arsenite [PMID 34032870].
SECISBP2L is affected by thimerosal [PMID 27188386]; trichostatin A [PMID 28542535]; urethane [PMID 28818685]; valproic acid [PMID 23179753]; vorinostat [PMID 27188386]; zoledronic acid [PMID 20977926].
SECISBP2L is in a complex with G3BP1.